# TSGA10
Organism: Homo sapiens
Identifier: Q9BZW7
Protein name: Testis-specific gene 10 protein

Regulation collected from pathway and interaction resources:
1. Binding partners, no direction known: BIRC2 [InnateDB, IntAct; PMID 25416956, 21516116]; CCHCR1 [HuRI, IntAct; PMID 25416956, 32296183]; CDC73 [HINT, IntAct; PMID 25910212, 25416956]; CEP44 [HuRI, IntAct; PMID 25416956, 32296183]; HIF1A [HPRD, SPIKE; PMID 16777103]; PRPF31 [HINT, IntAct; PMID 25910212, 25416956]; TRIM29 [HPRD, SPIKE; PMID 16189514]

Intercellular roles and location: intracellular
NetPath pathways: Thymic stromal lymphopoietin (TSLP)